# AFB2, auxin signaling F-box 2 (Arabidopsis thaliana)

Lipid-related gene in the LIPID MAPS Proteome Database (LMP011077). Gene ID 822296. UniProt Q9LW29.

Synonyms: auxin signaling F-box 2
Alternate names: auxin signaling F-box 2
Function: Component of SCF(ASK-cullin-F-box) E3 ubiquitin ligase complexes, which may mediate the ubiquitination and subsequent proteasomal degradation of target proteins. Confers sensitivity to the virulent bacterial pathogen P.syringae (By similarity). Auxin receptor that mediates Aux/IAA proteins proteasomal degradation and auxin-regulated transcription. Involved in embryogenesis regulation by auxin. {ECO:0000250, ECO:0000269 PubMed:15917797, ECO:0000269 PubMed:15992545, ECO:0000269 PubMed:16627744}.
Induction: Repressed by miR393a (microRNA) in response to flg-22 (flagellin-derived peptide 22). {ECO:0000269 PubMed:16627744}.
Pathway: Protein modification; protein ubiquitination.
Similarity: Contains 1 F-box domain. {ECO:0000305}.
Subcellular Location: Nucleus {ECO:0000269 PubMed:15992545}.
Subunit: Part of a SCF (SKP1-cullin-F-box) protein ligase complex (By similarity). Interacts with Aux/IAA proteins (IAA7) in an auxin-dependent manner. {ECO:0000250, ECO:0000269 PubMed:15992545}.
Tissue Specificity: Ubiquitous, with higer levels in seedlings. {ECO:0000269 PubMed:15992545}.
GO function: auxin binding (ISS); inositol hexakisphosphate binding (ISS)
GO process: auxin-activated signaling pathway (ISS); defense response (IEA); pollen maturation (IGI); athwayPprotein ubiquitination (IEA); response to molecule of bacterial origin (IEP); stamen development (IGI)
GO component: SCF ubiquitin ligase complex (ISS); nucleus (IEA); vacuolar membrane (IDA)
Domains: F-box domain